Ubiquinone biosynthesis in Yersinia pestis bv. Antiqua (strain Nepal516)

Class: Cofactor biosynthesis

Member: 4-hydroxybenzoate octaprenyltransferase, gene ubiA (YPN_3358), UniProt Q1CE95, EC 2.5.1.39
  all-trans-octaprenyl diphosphate + 4-hydroxybenzoate = 4-hydroxy-3-(all-trans-octaprenyl)benzoate + diphosphate [RHEA:27782]
  Cofactors: Mg(2+)
  Location: Cell inner membrane; Multi-pass membrane protein
  Evidence for the pathway: by sequence model
Member: Chorismate pyruvate-lyase, gene ubiC (YPN_3359), UniProt Q1CE94, EC 4.1.3.40
  chorismate = 4-hydroxybenzoate + pyruvate [RHEA:16505]
  Location: Cytoplasm
  Evidence for the pathway: by sequence model
Member: 3-octaprenyl-4-hydroxybenzoate carboxy-lyase, gene ubiD (YPN_0195), UniProt Q1CNA2, EC 4.1.1.98
  a 4-hydroxy-3-(all-trans-polyprenyl)benzoate + H(+) = a 2-(all-trans-polyprenyl)phenol + CO2 [RHEA:41680]
  Cofactors: prenylated FMN, Mn(2+)
  Location: Cell membrane; Peripheral membrane protein
  Function: Catalyzes the decarboxylation of 3-octaprenyl-4-hydroxy benzoate to 2-octaprenylphenol, an intermediate step in ubiquinone biosynthesis.
  Evidence for the pathway: by sequence model
Member: Ubiquinone/menaquinone biosynthesis C-methyltransferase UbiE, gene ubiE (YPN_0183), UniProt Q1CNB4, EC 2.1.1.163, 2.1.1.201
  a 2-demethylmenaquinol + S-adenosyl-L-methionine = a menaquinol + S-adenosyl-L-homocysteine + H(+) [RHEA:42640]
  a 2-methoxy-6-(all-trans-polyprenyl)benzene-1,4-diol + S-adenosyl-L-methionine = a 5-methoxy-2-methyl-3-(all-trans-polyprenyl)benzene-1,4-diol + S-adenosyl-L-homocysteine + H(+) [RHEA:28286]
  Function: Methyltransferase required for the conversion of demethylmenaquinol (DMKH2) to menaquinol (MKH2) and the conversion of 2-polyprenyl-6-methoxy-1,4-benzoquinol (DDMQH2) to 2-polyprenyl-3-methyl-6-methoxy-1,4-benzoquinol (DMQH2).
  Evidence for the pathway: by sequence model
Member: Ubiquinone biosynthesis O-methyltransferase, gene ubiG (YPN_2762), UniProt Q1CFZ1, EC 2.1.1.222, 2.1.1.64
  a 3-demethylubiquinol + S-adenosyl-L-methionine = a ubiquinol + S-adenosyl-L-homocysteine + H(+) [RHEA:44380]
  a 3-(all-trans-polyprenyl)benzene-1,2-diol + S-adenosyl-L-methionine = a 2-methoxy-6-(all-trans-polyprenyl)phenol + S-adenosyl-L-homocysteine + H(+) [RHEA:31411]
  Evidence for the pathway: by sequence model
Regulator: Probable protein kinase UbiB, gene ubiB (YPN_0185), UniProt Q1CNB2, EC 2.7.-.-
  Location: Cell inner membrane; Single-pass membrane protein
  Function: Is probably a protein kinase regulator of UbiI activity which is involved in aerobic coenzyme Q (ubiquinone) biosynthesis.
